MNXR201125: reaction in the MetaNetX namespace

Reaction: 20beta-dihydrocortisone (MNXM1372827) + NADP(+) (MNXM5) = H(+) (MNXM1) + cortisone (MNXM731048) + NADPH (MNXM738702)
Mass and charge balanced.

The same reaction in each source database:
- Rhea 68620: cortisone + NADPH + H(+) = 20beta-dihydrocortisone + NADP(+)
